Reactions recorded in ECMDB (Escherichia coli K-12 MG1655)

5-FU + alpha-D-Ribose 1-phosphate <=> 5-Fluorouridine + Phosphate (R08229)
5-FU + Deoxyribose 1-phosphate <=> 5-Fluorodeoxyuridine + Phosphate (R08230)
5-Fluorouridine + Adenosine triphosphate <=> 5-Fluorouridine monophosphate + ADP (R08232)
5-Fluorodeoxyuridine + Adenosine triphosphate <=> 5-Fluorodeoxyuridine monophosphate + ADP (R08233)
6-Mercaptopurine + Phosphoribosyl pyrophosphate <=> 6-Thioinosine-5'-monophosphate + Pyrophosphate (R08237)
6-Methylmercaptopurine + Phosphoribosyl pyrophosphate <=> 6-Methylthiopurine 5'-monophosphate ribonucleotide + Pyrophosphate (R08238)
6-Thioinosine-5'-monophosphate + NAD + Water <=> 6-Thioxanthine 5'-monophosphate + NADH + Hydrogen ion (R08240)
6-Thioxanthine 5'-monophosphate + Adenosine triphosphate + L-Glutamine + Water <=> 6-Thioguanosine monophosphate + Adenosine monophosphate + Pyrophosphate + L-Glutamate (R08244)
Thioguanine + Phosphoribosyl pyrophosphate <=> 6-Thioguanosine monophosphate + Pyrophosphate (R08245)
beta-D-Ribopyranose <=> beta-D-ribofuranose (R08247)
SN38 glucuronide + Water <=> SN-38 + D-Glucuronic acid (R08260)
Aldophosphamide + Glutathione <=> 4-Glutathionyl cyclophosphamide + Water (R08280)
Aldophosphamide + NADH + Hydrogen ion <=> Alcophosphamide + NAD (R08281)
2-Phenyl-1,3-propanediol monocarbamate + NAD <=> 3-Carbamoyl-2-phenylpropionaldehyde + NADH + Hydrogen ion (R08306)
4-Hydroxy-5-phenyltetrahydro-1,3-oxazin-2-one + NAD <=> 5-Phenyl-1,3-oxazinane-2,4-dione + NADH + Hydrogen ion (R08310)
S-Adenosylmethioninamine + Cadaverine <=> 5'-Methylthioadenosine + Aminopropylcadaverine (R08359)
D-Galactosamine 6-phosphate + Water <=> D-Tagatose 6-phosphate + Ammonia (R08365; PMID 22102590)
N-Acetyl-b-D-galactosamine + Protein N(pi)-phospho-L-histidine <=> N-Acetyl-D-galactosamine 6-phosphate + Protein histidine (R08366)
D-Galactosamine + Protein N(pi)-phospho-L-histidine <=> D-Galactosamine 6-phosphate + Protein histidine (R08367)
N-D-Ribosylpurine + Phosphate <=> Purine + alpha-D-Ribose 1-phosphate (R08368)
N-Acetyl-D-muramoate + Protein N(pi)-phospho-L-histidine <=> N-Acetylmuramic acid 6-phosphate + Protein histidine (R08559)
Glucose 1-phosphate <=> D-Hexose 6-phosphate + Glucose 6-phosphate (R08639)
Pyruvic acid + 2-Ketobutyric acid <=> 2-Aceto-2-hydroxy-butyrate + Carbon dioxide (R08648)
2-C-Methyl-D-erythritol-2,4-cyclodiphosphate + 2 Reduced ferredoxin + Oxidized ferredoxin <=> 1-Hydroxy-2-methyl-2-butenyl 4-diphosphate + Water + 2 Oxidized ferredoxin + Reduced ferredoxin (R08689)
2-Polyprenylphenol + Oxygen + NADPH <=> 2-Polyprenyl-6-hydroxyphenol + NADP + Water (R08768)
2-Polyprenyl-6-hydroxyphenol + S-Adenosylmethionine <=> 2-Polyprenyl-6-methoxyphenol + S-Adenosylhomocysteine (R08769)
2-Polyprenyl-6-methoxyphenol + Oxygen <=> 2-Polyprenyl-6-methoxy-1,4-benzoquinone + Water (R08773)
2-Polyprenyl-6-methoxy-1,4-benzoquinone + S-Adenosylmethionine <=> 2-Polyprenyl-3-methyl-6-methoxy-1,4-benzoquinone + S-Adenosylhomocysteine (R08774)
2-Polyprenyl-3-methyl-6-methoxy-1,4-benzoquinone + Oxygen + NADPH + Hydrogen ion <=> 2-Polyprenyl-3-methyl-5-hydroxy-6-methoxy-1,4-benzoquinone + NADP + Water (R08775)
2-Polyprenyl-3-methyl-5-hydroxy-6-methoxy-1,4-benzoquinone + S-Adenosylmethionine <=> Ubiquinone-1 + S-Adenosylhomocysteine (R08781)
Uridine diphosphate-N-acetylglucosamine + Di-trans,poly-cis-undecaprenyl phosphate <=> N-Acetyl-D-glucosaminyldiphosphoundecaprenol + Uridine 5'-monophosphate + N-Acetyl-D-glucosaminyldiphospho-di-trans,octa-cis-undecaprenol (R08856)
Demethylphosphinothricin + Acetyl-CoA <=> N-Acetyldemethylphosphinothricin + Coenzyme A (R08871)
3',5'-Cyclic diGMP + Water + Cyclic di-3',5'-guanylate <=> Linear dimeric GMP (R08991)
L-Serine + 5,6,7,8-Tetrahydromethanopterin <=> 5,10-Methylenetetrahydromethanopterin + Glycine + Water (R09099)
4-Hydroxyphenyl-4-hydroxybenzoate + Water <=> 4-Hydroxybenzoic acid + Hydroquinone (R09105)
N-Acetyl-L-citrulline + Water <=> Acetic acid + Citrulline (R09107)
2,3,5-Trichlorodienelactone + Water <=> 2,3,5-Trichloromaleylacetate (R09136)
3-Chloro-2-methyldienelactone + Water <=> 3-Chloro-2-methylmaleylacetate (R09220)
2-Chloro-5-methyl-cis-dienelactone + Water <=> 2-Chloro-5-methylmaleylacetate (R09222)
3-Hydroxypropanoate + NADP <=> Malonic semialdehyde + NADPH + Hydrogen ion (R09289)
Selenohomocysteine + 5-Methyltetrahydropteroyltri-L-glutamic acid <=> Selenomethionine + Tetrahydropteroyltri-L-glutamic acid (R09365)
Se-Methylselenocysteine + Water <=> Pyruvic acid + Ammonia + Methaneselenol (R09366)
2 NADPH + 2 Hydrogen ion + Methylselenic acid <=> 2 NADP + 2 Water + Methaneselenol (R09372)
Acyl-[acyl-carrier protein] + Glycerol 3-phosphate <=> 1-Acyl-sn-glycerol 3-phosphate + Acyl-carrier protein (R09380)
Acyl-[acyl-carrier protein] + 1-Acyl-sn-glycerol 3-phosphate <=> Acyl-carrier protein + PA(16:0/16:0) (R09381)
tRNA precursor + 2 Cytidine triphosphate + Adenosine triphosphate <=> tRNA with a 3' CCA end + 3 Pyrophosphate (R09382)
tRNA precursor + Cytidine triphosphate <=> tRNA with a 3' cytidine + Pyrophosphate (R09383)
tRNA with a 3' cytidine + Cytidine triphosphate <=> tRNA with a 3' CC end + Pyrophosphate (R09384)
tRNA with a 3' CC end + Adenosine triphosphate <=> tRNA with a 3' CCA end + Pyrophosphate (R09386)
Cyclic pyranopterin monophosphate + 2 Sulfur donor <=> Molybdopterin (R09395)
Aflatoxin B1-exo-8,9-epoxide + Glutathione <=> Aflatoxin B1exo-8,9-epoxide-GSH (R09409)
Protoporphyrinogen IX + 3 Menaquinone <=> Protoporphyrin IX + 3 Menaquinol 6 (R09489)
[tRNA(Ile2)]-cytidine34 + L-Lysine + Adenosine triphosphate <=> [tRNA(Ile2)]-lysidine34 + Adenosine monophosphate + Pyrophosphate + Water (R09597)
Pimelyl-[acyl-carrier protein] methyl ester + Water + Pimeloyl-[acyl-carrier protein] methyl ester <=> Pimelyl-[acyl-carrier protein] + Methanol + Pimeloyl-[acyl-carrier protein] (R09725)
Adenosine triphosphate + Molybdopterin <=> Pyrophosphate + Adenylated molybdopterin (R09726)
Adenylated molybdopterin + Molybdate <=> Molybdoenzyme molybdenum cofactor + Adenosine monophosphate + Water (R09735)
Demethylmenaquinol + S-Adenosylmethionine <=> Menaquinol 6 + S-Adenosylhomocysteine (R09736)
Di[3-deoxy-D-manno-octulosonyl]-lipid IV(A) + CMP-3-Deoxy-D-manno-octulosonate <=> alpha-Kdo-(2->8)-alpha-Kdo-(2->4)-alpha-Kdo-(2->6)-lipid IVA + Cytidine monophosphate (R09763)
Sedoheptulose 7-phosphate + D-Sedoheptulose 7-phosphate <=> D-Glycero-D-manno-heptose 7-phosphate (R09768; PMID 22102590)
D-glycero-alpha-D-manno-Heptose 1,7-bisphosphate + Water <=> D-glycero-alpha-D-manno-Heptose 1-phosphate + Phosphate (R09771)